Possible Homo sapiens genes, matched automatically to the figure's text: SMAD3, MYC, ATF4, ATF3, KDM4C

Caption: ATF4 is a central transcriptional regulator of SSP in cancer. Schematic representation of SSP transcriptional regulation by ATF4. ATF4 is regulated through mTORC1, which can be activated by the TGF-β-SMAD3 () and the PKM2–GCN2 () axes, or inhibited by PKC (λ/ι) (). ATF4 is also upregulated by MYC (, ) and NRF2 (). KDM4C histone lysine demethylase regulates transcription of ATF4 and then binds ATF4 to further upregulate the transcription of each of the SSP genes (). Transcriptional upregulation of each of the SSP genes (PHGHD, PSAT1, and PSPH) is directly controlled by ATF4 or indirectly through ATF3 (). ATF4 regulators are in yellow, and ATF4 target genes are in gray. ATF, activating transcription factor; GCN2, general control nonderepressible 2; KDM4C, lysine demethylase 4C; NRF2, nuclear factor erythroid factor 2–related factor 2; mTORC1, mechanistic target of rapamycin complex 1; PHGDH, phosphoglycerate dehydrogenase; PKM2, pyruvate kinase 2; PSAT, phosphoserine aminotransferase; SMAD3, SMAD family member 3; SSP, serine synthesis pathway; TGF-β, transforming growth factor beta.
Paper: Regulatory mechanisms of one-carbon metabolism enzymes. Boryana Petrova, et al. J Biol Chem. 2023 Dec;299(12):105457. PMC10758965, F3
Pathway figure: Regulatory mechanisms of one-carbon metabolism enzymes
